Sacm1l (MGI:MGI:1933169)
Organism: Mus musculus
Type: Gene Ontology causal activity model

Other statements:
- Sacm1l (part of AMPA glutamate receptor complex) [direct assay: PMID 22632720]